Ortholog: cag pathogenicity island protein 2
KEGG ortholog K12087
Symbol: cag2

Pathways:
Epithelial cell signaling in Helicobacter pylori infection (map05120)

Modules:
Helicobacter pylori pathogenicity signature, cagA pathogenicity island (M00564)

Functional classification:
KEGG Orthology (KO) > Brite Hierarchies > Protein families: signaling and cellular processes > Secretion system
Secretion system > Type IV secretion system > Cag pathogenicity island (PAI) protein

Cross-references:
COG: COG0551
TC: 3.A.7.12.1

References:
Kutter S et al. Protein subassemblies of the Helicobacter pylori Cag type IV secretion system revealed by localization and interaction studies. J Bacteriol 190:2161-71 (2008) doi:10.1128/JB.01341-07
Fischer W et al. Systematic mutagenesis of the Helicobacter pylori cag pathogenicity island: essential genes for CagA translocation in host cells and induction of interleukin-8. Mol Microbiol 42:1337-48 (2001) doi:10.1046/j.1365-2958.2001.02714.x
